Kinetic measurements of one enzymatic reaction
Bos taurus: 3-hydroxybutyrate dehydrogenase (EC 1.1.1.30), BDH1 (Q02337). Source: Comparison of 3-hydroxybutyrate dehydrogenase from bovine heart and rat liver mitochondria (PMID 3355176).
  - forward direction; tissue heart; rate law Sequential ordered; pH 7.35, 37 °C; concentration((R)-3-Hydroxybutanoate) 0.00125 to 0.01 M, concentration(NAD+) 0.00025 to 0.0025 M, Vmax 1.417e-05 ± 5e-07 mol s^-1 g^-1, Km(NAD+) 0.00029 ± 4e-05 M, Ki(NAD+) 0.00116 ± 0.00029 M, Km((R)-3-Hydroxybutanoate) 0.00084 ± 0.00015 M
  - forward direction; tissue heart; rate law Sequential ordered; pH 7.35, 37 °C; concentration(NAD+) 0.00025 to 0.0025 M, Vmax 0.002917 ± 8.333e-05 mol s^-1 g^-1, concentration((R)-3-Hydroxybutanoate) 0.00125 to 0.01 M, Km((R)-3-Hydroxybutanoate) 0.00105 ± 0.00018 M, Km(NAD+) 0.00036 ± 5e-05 M, Ki(NAD+) 0.00093 ± 0.00024 M
Camelus dromedarius: 3-hydroxybutyrate dehydrogenase (EC 1.1.1.30).
  - forward direction; rate law Michaelis-Menten; pH 8.1, 37 °C; Vmax 0.0001755 katal g^-1, Km(NAD+) 0.00021 ± 1e-05 M, concentration((R)-3-Hydroxybutanoate) 0.02 M, Kd(NAD+) 0.00104 ± 0.0002 M, concentration(NAD+) 0 to 0.002 M
  - reverse direction; rate law Michaelis-Menten; pH 7, 37 °C; concentration(NADH) 0 to 0.001 M, concentration(Acetoacetate) 0.001 M, Kd(NADH) 0.00112 ± 0.00018 M, Km(NADH) 0.00027 ± 3e-05 M
  - reverse direction; rate law Michaelis-Menten; pH 7, 37 °C; concentration(Acetoacetate) 0 to 0.001 M, concentration(NADH) 0.0002 M, Km(Acetoacetate) 0.00029 ± 1e-05 M
  - forward direction; rate law Michaelis-Menten; pH 8.1, 37 °C; concentration(NAD+) 0.002 M, Km((R)-3-Hydroxybutanoate) 0.00107 ± 1e-05 M, Vmax 0.0001755 katal g^-1, concentration((R)-3-Hydroxybutanoate) 0 to 0.01 M
Haemophilus influenzae: With NAD(+) or NADP(+) as acceptor (EC 1.1.1), ltnD (P44979). Source: Novel beta -hydroxyacid dehydrogenases in Escherichia coli and Haemophilus influenzae (PMID 10978349).
  - forward direction; recombinant; 30 °C; Km(NAD+) 2.5e-05 ± 4e-06 M, concentration(NAD+) 0.0001 M, Km((R)-3-Hydroxybutanoate) 4.8e-05 ± 3e-06 M, concentration(unknown compound) 0.001 to 0.01 mg/ml, Vmax 0.0001717 ± 1.5e-05 mol s^-1 g^-1
Homo sapiens: 3-hydroxybutyrate dehydrogenase (EC 1.1.1.30), BDH2 (Q9BUT1). Source: Characterization of human DHRS6, an orphan short chain dehydrogenase/reductase enzyme: a novel, cytosolic type 2 R-beta-hydroxybutyrate dehydrogenase (PMID 16380372).
  - forward direction; tissue HeLa cell; rate law Michaelis-Menten; recombinant; pH 7.5, 25 °C; concentration(NAD+) 0.001 M, Km((R)-3-Hydroxybutanoate) 0.0126 ± 0.0055 M, concentration((R)-3-Hydroxybutanoate) 0 to 0.05 M, Vmax 5.317e-07 ± 9.333e-08 mol s^-1 g^-1, kcat/Km((R)-3-Hydroxybutanoate) 1.25 M^-1 s^-1, kcat 0.01583 ± 0.003333 s^-1
  - forward direction; tissue HeLa cell; rate law Michaelis-Menten; recombinant; pH 9, 25 °C; kcat/Km((R)-3-Hydroxybutanoate) 3 M^-1 s^-1, concentration(NAD+) 0.001 M, concentration((R)-3-Hydroxybutanoate) 0 to 0.05 M, Km((R)-3-Hydroxybutanoate) 0.0105 ± 0.0007 M, Vmax 1.068e-06 ± 4.833e-08 mol s^-1 g^-1, kcat 0.03167 ± 0.001667 s^-1
  - forward direction; tissue HeLa cell; rate law Michaelis-Menten; recombinant; pH 9, 30 °C; kcat 0.04 ± 0.003333 s^-1, Km((R)-3-Hydroxybutanoate) 0.0091 ± 0.0004 M, concentration((R)-3-Hydroxybutanoate) 0 to 0.05 M, Vmax 1.372e-06 ± 7.167e-08 mol s^-1 g^-1, kcat/Km((R)-3-Hydroxybutanoate) 4.333 M^-1 s^-1, concentration(NAD+) 0.001 M
  - forward direction; tissue HeLa cell; rate law Michaelis-Menten; recombinant; pH 9, 25 °C; concentration(NAD+) 0 to 0.001 M, concentration((R)-3-Hydroxybutanoate) 0.05 M, Km(NAD+) 5.98e-05 ± 1.1e-05 M, Vmax 9.5e-07 ± 6.833e-08 mol s^-1 g^-1
Jaculus orientalis: 3-hydroxybutyrate dehydrogenase (EC 1.1.1.30).
  - forward direction; pH 7.35, 37 °C; concentration((R)-3-Hydroxybutanoate) 0.00125 to 0.01 M, Km((R)-3-Hydroxybutanoate) 0.000633 ± 5e-05 M, concentration(NAD+) 0.002 M
  - forward direction; pH 7.35, 37 °C; concentration(NAD+) 0.002 M, Km((R)-3-Hydroxybutanoate) 0.00106 ± 0.0001 M, concentration((R)-3-Hydroxybutanoate) 0.00125 to 0.01 M
  - forward direction; pH 7.35, 37 °C; Km((R)-3-Hydroxybutanoate) 0.000944 ± 7e-05 M, concentration((R)-3-Hydroxybutanoate) 0.00125 to 0.01 M, concentration(NAD+) 0.002 M
  - forward direction; pH 7.35, 37 °C; Km((R)-3-Hydroxybutanoate) 0.002 ± 0.00015 M, concentration(NAD+) 0.002 M, concentration((R)-3-Hydroxybutanoate) 0.00125 to 0.01 M
  - forward direction; pH 7.35, 37 °C; concentration(NAD+) 0.002 M, Km((R)-3-Hydroxybutanoate) 0.00225 ± 0.0002 M, concentration((R)-3-Hydroxybutanoate) 0.00125 to 0.01 M
  - forward direction; pH 7.35, 37 °C; concentration(NAD+) 0.002 M, concentration((R)-3-Hydroxybutanoate) 0.00125 to 0.01 M, Km((R)-3-Hydroxybutanoate) 0.00133 ± 0.00012 M
  - forward direction; pH 7.35, 37 °C; Kd(NAD+) 0.002 ± 0.00018 M, Km(NAD+) 0.000238 ± 1.5e-05 M, concentration(NAD+) 0.0002 to 0.002 M, concentration((R)-3-Hydroxybutanoate) 0.01 M
  - forward direction; pH 7.35, 37 °C; concentration(NAD+) 0.0002 to 0.002 M, Kd(NAD+) 0.00133 ± 0.0001 M, Km(NAD+) 0.00055 ± 4e-05 M, concentration((R)-3-Hydroxybutanoate) 0.01 M
  - forward direction; pH 7.35, 37 °C; Kd(NAD+) 0.000444 ± 3.5e-05 M, concentration((R)-3-Hydroxybutanoate) 0.01 M, Km(NAD+) 0.000174 ± 1.4e-05 M, concentration(NAD+) 0.0002 to 0.002 M
  - forward direction; pH 7.35, 37 °C; Km(NAD+) 0.001187 ± 0.0001 M, concentration((R)-3-Hydroxybutanoate) 0.01 M, Kd(NAD+) 0.0019 ± 0.0001 M, concentration(NAD+) 0.0002 to 0.002 M
  - forward direction; pH 7.35, 37 °C; Km(NAD+) 0.00135 ± 0.0001 M, Kd(NAD+) 0.00172 ± 0.0001 M, concentration((R)-3-Hydroxybutanoate) 0.01 M, concentration(NAD+) 0.0002 to 0.002 M
  - forward direction; pH 7.35, 37 °C; concentration((R)-3-Hydroxybutanoate) 0.01 M, Km(NAD+) 0.000787 ± 6e-05 M, concentration(NAD+) 0.0002 to 0.002 M, Kd(NAD+) 0.00311 ± 0.00025 M
  - reverse direction; pH 7.35, 37 °C; Km(Acetoacetate) 0.00015 ± 1e-05 M, concentration(Acetoacetate) 0.0002 to 0.0008 M
  - reverse direction; pH 7.35, 37 °C; Km(Acetoacetate) 0.001026 ± 8e-06 M, concentration(Acetoacetate) 0.0002 to 0.0008 M
  - reverse direction; pH 7.35, 37 °C; concentration(Acetoacetate) 0.0002 to 0.0008 M, Km(Acetoacetate) 0.000146 ± 1e-05 M
  - reverse direction; pH 7.35, 37 °C; Km(Acetoacetate) 0.000216 ± 1.8e-05 M, concentration(Acetoacetate) 0.0002 to 0.0008 M
  - reverse direction; pH 7.35, 37 °C; concentration(Acetoacetate) 0.0002 to 0.0008 M, Km(Acetoacetate) 0.000287 ± 2e-05 M
  - reverse direction; pH 7.35, 37 °C; Km(Acetoacetate) 6.7e-05 ± 4e-06 M, concentration(Acetoacetate) 0.0002 to 0.0008 M
  - reverse direction; pH 7.35, 37 °C; Kd(NADH) 0.00015 ± 1e-05 M, Km(NADH) 7.4e-05 ± 5e-06 M, concentration(NADH) 0.0002 to 0.0008 M
  - reverse direction; pH 7.35, 37 °C; Kd(NADH) 0.0004 ± 3e-05 M, Km(NADH) 0.00028 ± 1.8e-05 M, concentration(NADH) 0.0002 to 0.0008 M
  - reverse direction; pH 7.35, 37 °C; Km(NADH) 5.8e-05 ± 5e-06 M, concentration(NADH) 0.0002 to 0.0008 M, Kd(NADH) 0.00012 ± 1e-05 M
  - reverse direction; pH 7.35, 37 °C; concentration(NADH) 0.0002 to 0.0008 M, Km(NADH) 7.6e-05 ± 5e-06 M, Kd(NADH) 0.00016 ± 1e-05 M
  - reverse direction; pH 7.35, 37 °C; Km(NADH) 6.6e-05 ± 4e-06 M, Kd(NADH) 0.0002 ± 1.75e-05 M, concentration(NADH) 0.0002 to 0.0008 M
  - reverse direction; pH 7.35, 37 °C; Km(NADH) 3.5e-05 ± 2e-06 M, concentration(NADH) 0.0002 to 0.0008 M, Kd(NADH) 0.0009 ± 6e-05 M
Rattus norvegicus: 3-hydroxybutyrate dehydrogenase (EC 1.1.1.30), Bdh1 (P29147). Source: Comparison of 3-hydroxybutyrate dehydrogenase from bovine heart and rat liver mitochondria (PMID 3355176).
  - forward direction; tissue liver; rate law Sequential ordered; pH 7.35, 37 °C; Km(NAD+) 0.00024 ± 3e-05 M, concentration((R)-3-Hydroxybutanoate) 0.00125 to 0.01 M, Ki(NAD+) 0.00102 ± 0.00018 M, Vmax 0.001667 ± 6.667e-05 mol s^-1 g^-1, Km((R)-3-Hydroxybutanoate) 0.00132 ± 0.00016 M, concentration(NAD+) 0.00025 to 0.0025 M
  - forward direction; tissue liver; rate law Sequential ordered; pH 7.35, 37 °C; concentration(NAD+) 0.00025 to 0.0025 M, concentration((R)-3-Hydroxybutanoate) 0.00125 to 0.01 M, Ki(NAD+) 0.00092 ± 0.00022 M, Km((R)-3-Hydroxybutanoate) 0.00125 ± 0.0002 M, Km(NAD+) 0.00027 ± 4e-05 M, Vmax 7.833e-05 ± 3.333e-06 mol s^-1 g^-1
Rattus norvegicus: 3-hydroxybutyrate dehydrogenase (EC 1.1.1.30), Bdh1 (P29147). Source: The kinetics of rat liver and heart mitochondrial beta-hydroxybutyrate dehydrogenase (PMID 475768).
  - forward direction; tissue liver; rate law Sequential ordered Bi Bi; pH 8.1, 30 °C; Km((R)-3-Hydroxybutanoate) 0.001604 M, Kd(NAD+) 0.000121 M, concentration(NAD+) 0.0001 to 0.001 M, Vmax 6.167e-06 mol s^-1 g^-1, concentration((R)-3-Hydroxybutanoate) 0.002 to 0.01 M, Km(NAD+) 6.7e-05 M
  - reverse direction; tissue liver; rate law Sequential ordered Bi Bi; pH 8.1, 30 °C; Km(NADH) 1.7e-05 M, Km(Acetoacetate) 0.000204 M, Vmax 2.833e-06 mol s^-1 g^-1, Kd(NADH) 6.6e-05 M
  - reverse direction; tissue heart; rate law Sequential ordered Bi Bi; pH 8.1, 30 °C; Vmax 3.667e-07 mol s^-1 g^-1, Km(Acetoacetate) 0.000114 M, Km(NADH) 1.8e-05 M, Kd(NADH) 9.5e-05 M
  - reverse direction; tissue heart; rate law Sequential ordered Bi Bi; pH 8.1, 30 °C; Km(Acetoacetate) 0.000312 M, Vmax 7e-07 mol s^-1 g^-1, Kd(NADH) 2.7e-05 M, Km(NADH) 2.9e-05 M
  - reverse direction; tissue liver; rate law Sequential ordered Bi Bi; pH 8.1, 30 °C; Km(Acetoacetate) 0.000149 M, Km(NADH) 1.4e-05 M, Kd(NADH) 7.1e-05 M, Vmax 1.133e-05 mol s^-1 g^-1
  - forward direction; tissue liver; rate law Sequential ordered Bi Bi; pH 8.1, 30 °C; Vmax 3.317e-05 mol s^-1 g^-1, concentration(NAD+) 0.0001 to 0.001 M, Kd(NAD+) 0.000193 M, Km(NAD+) 7.1e-05 M, Km((R)-3-Hydroxybutanoate) 0.000866 M, concentration((R)-3-Hydroxybutanoate) 0.002 to 0.01 M
  - forward direction; tissue heart; rate law Sequential ordered Bi Bi; pH 8.1, 30 °C; Km(NAD+) 6.7e-05 M, Kd(NAD+) 0.000126 M, concentration((R)-3-Hydroxybutanoate) 0.002 to 0.01 M, Vmax 2e-06 mol s^-1 g^-1, Km((R)-3-Hydroxybutanoate) 0.001586 M, concentration(NAD+) 0.0001 to 0.001 M
  - forward direction; tissue heart; rate law Sequential ordered Bi Bi; pH 8.1, 30 °C; Km(NAD+) 0.000138 M, concentration(NAD+) 0.0001 to 0.001 M, Kd(NAD+) 0.000237 M, concentration((R)-3-Hydroxybutanoate) 0.002 to 0.01 M, Vmax 1.033e-06 mol s^-1 g^-1, Km((R)-3-Hydroxybutanoate) 0.002402 M
  - forward direction; tissue liver; rate law Competitive product inhibition; pH 8.1, 30 °C; Km(NAD+) 4.7e-05 M, Ki(NADH) 3.8e-05 M, concentration((R)-3-Hydroxybutanoate) 0.025 M
  - forward direction; tissue liver; rate law Uncompetitive product inhibition; pH 8.1, 30 °C; Km(NAD+) 0.000102 M, Ki(Acetoacetate) 0.000399 M, concentration((R)-3-Hydroxybutanoate) 0.025 M
  - forward direction; tissue liver; rate law Noncompetitive product inhibition; pH 8.1, 30 °C; concentration((R)-3-Hydroxybutanoate) 0.0025 M, Ki(Acetoacetate) 0.001664 M, Ki(Acetoacetate) 0.000566 M
  - forward direction; tissue liver; rate law Noncompetitive product inhibition; pH 8.1, 30 °C; Ki(Acetoacetate) 0.000584 M, concentration((R)-3-Hydroxybutanoate) 0.0025 M, Ki(Acetoacetate) 0.000301 M
  - forward direction; tissue liver; rate law Competitive product inhibition; pH 8.1, 30 °C; Km(NAD+) 5.6e-05 M, Ki(NADH) 7.3e-05 M, concentration((R)-3-Hydroxybutanoate) 0.025 M
  - forward direction; tissue liver; rate law Uncompetitive product inhibition; pH 8.1, 30 °C; Km(NAD+) 5.7e-05 M, concentration((R)-3-Hydroxybutanoate) 0.025 M, Ki(Acetoacetate) 0.000436 M
  - forward direction; tissue heart; rate law Uncompetitive product inhibition; pH 8.1, 30 °C; concentration((R)-3-Hydroxybutanoate) 0.025 M, Ki(Acetoacetate) 0.000326 M, Km(NAD+) 9.5e-05 M
  - forward direction; tissue heart; rate law Competitive product inhibition; pH 8.1, 30 °C; Ki(NADH) 6e-05 M, Km(NAD+) 6e-05 M, concentration((R)-3-Hydroxybutanoate) 0.025 M
  - forward direction; tissue heart; rate law Competitive product inhibition; pH 8.1, 30 °C; concentration((R)-3-Hydroxybutanoate) 0.025 M, Ki(NADH) 7.5e-05 M, Km(NAD+) 7.2e-05 M
Zoogloea ramigera: 3-hydroxybutyrate dehydrogenase (EC 1.1.1.30).
  - forward direction; rate law Michaelis-Menten; pH 8, 30 °C; Km((R)-3-Hydroxybutanoate) 0.00032 M, concentration(unknown compound) 0.00025 mg/ml, concentration(2-Mercaptoethanol) 0.01 M, concentration(Mg2+) 0.01 M, concentration(NAD+) 0 to 0.001 M, concentration((R)-3-Hydroxybutanoate) 0.0001 to 0.005 M
  - forward direction; rate law Michaelis-Menten; pH 8, 30 °C; concentration(2-Mercaptoethanol) 0.01 M, Km(NAD+) 5.7e-05 M, concentration((R)-3-Hydroxybutanoate) 0 to 0.005 M, concentration(NAD+) 4e-05 to 0.001 M, concentration(unknown compound) 0.00025 mg/ml, concentration(Mg2+) 0.01 M
  - reverse direction; rate law Michaelis-Menten; pH 6.5, 30 °C; Km(Acetoacetate) 0.00015 M, concentration(2-Mercaptoethanol) 0.01 M, concentration(NADH) 0 to 0.0001 M, concentration(Acetoacetate) 7.5e-05 to 0.001 M, concentration(unknown compound) 0.00025 mg/ml, concentration(Mg2+) 0.01 M
Zoogloea ramigera: 3-hydroxybutyrate dehydrogenase (EC 1.1.1.30). Source: Purification and properties of D-beta-hydroxybutyrate dehydrogenase from Zoogloea ramigera I-16-M (PMID 7240131).
  - reverse direction; activated by 2-Mercaptoethanol, Mg2+; rate law Michaelis-Menten; pH 6.5, 30 °C; concentration(NADH) 1e-05 to 0.0001 M, Km(NADH) 1.5e-05 M, concentration(2-Mercaptoethanol) 0.01 M, concentration(Mg2+) 0.01 M, concentration(Acetoacetate) 0 to 0.001 M, concentration(unknown compound) 0.00025 mg/ml
  - forward direction; activated by 2-Mercaptoethanol, Mg2+; inhibited by Mn2+

Reaction: NAD+ + (R)-3-Hydroxybutanoate <-> NADH + H+ + Acetoacetate (SABIO-RK)